# mmu-miR-491-5p

Organism: Mus musculus
Source: miRTarBase
Content: experimentally tested microRNA to target interactions; genes are those of the organism named

Repressed targets with strong evidence (2):
- Cdk4 (cyclin dependent kinase 4): Luciferase reporter assay, qRT-PCR, Western blot (site GCCUUAAAUAACAAGTCCCCACC, GCCUUAAAUAACAAGTGGGTACC); PMID 27484289
- Tcf7 (transcription factor 7, T cell specific): Luciferase reporter assay, qRT-PCR, Western blot (site UUCUGUUGCCCUCCTTCCCCACA, UUCUGUUGCCCUCCTTAGTGTCA); PMID 27484289

Weak evidence from HITS-CLIP, PMID 21258322 (3):
Ankrd40 Gm4841 Pctp

Weak evidence from HITS-CLIP, PMID 23142080 (3):
Bean1, Tbc1d2, Yipf5

Weak evidence from HITS-CLIP, PMID 23597149 (2):
- Fbrs (fibrosin)
- Gcm1 (glial cells missing homolog 1)

Weak evidence from HITS-CLIP, PMID 25083871 (4):
- Atxn1 (ataxin 1)
- Hsbp1l1 (heat shock factor binding protein 1-like 1)
- Nrcam (neuronal cell adhesion molecule)
- Slc16a9 (solute carrier family 16 (monocarboxylic acid transporters), member 9)
